DUG1 (SGD:S000001940)
GO-CAM causal activity model. Organism: Saccharomyces cerevisiae S288C.

Annotated activities:
- DUG1 has metallodipeptidase activity [direct assay: PMID 19346245]
- DUG1 acts in glutathione catabolic process [mutant phenotype: PMID 17179087]
- DUG1 has omega peptidase activity [genetic interaction: PMID 17179087]
- DUG1 has zinc ion binding [automatically integrated combinatorial: PMID 30358795]
Other statements:
- DUG1 (located in cytoplasm) [high throughput direct assay: PMID 11914276]
- DUG1 (located in mitochondrion) [high throughput direct assay: PMID 14562095]